Pathway: thiamine diphosphate biosynthesis
Organism: Leuconostoc mesenteroides subsp. mesenteroides (strain ATCC 8293 / DSM 20343 / BCRC 11652 / CCM 1803 / JCM 6124 / NCDO 523 / NBRC 100496 / NCIMB 8023 / NCTC 12954 / NRRL B-1118 / 37Y)

Class: Cofactor biosynthesis

Sub-pathway: 4-methyl-5-(2-phosphoethyl)-thiazole from 5-(2-hydroxyethyl)-4-methylthiazole
Step 1 of 1: Hydroxyethylthiazole kinase 1, gene thiM1 (LEUM_0485), UniProt Q03YX1, EC 2.7.1.50
  5-(2-hydroxyethyl)-4-methylthiazole + ATP = 4-methyl-5-(2-phosphooxyethyl)-thiazole + ADP + H(+) [RHEA:24212]
  Cofactors: Mg(2+)
  Function: Catalyzes the phosphorylation of the hydroxyl group of 4-methyl-5-beta-hydroxyethylthiazole (THZ).
  Evidence for the pathway: by sequence model
Step 1 of 1: Hydroxyethylthiazole kinase 2, gene thiM2 (LEUM_0938), UniProt Q03XM8, EC 2.7.1.50
  5-(2-hydroxyethyl)-4-methylthiazole + ATP = 4-methyl-5-(2-phosphooxyethyl)-thiazole + ADP + H(+) [RHEA:24212]
  Cofactors: Mg(2+)
  Evidence for the pathway: by sequence model
